EC 3.5.1.63: 4-acetamidobutyrate deacetylase (BRENDA)
Reaction: 4-acetamidobutanoate + H2O = acetate + 4-aminobutanoate
Class: Hydrolases > Acting on carbon-nitrogen bonds, other than peptide bonds > In linear amides
Synonyms: deacetylase, 4-acetamidobutyrate
KEGG pathways: Arginine and proline metabolism; Lysine degradation
MetaCyc pathways: L-lysine degradation III; putrescine degradation III
BRENDA pathways: lysine metabolism

Protein:
- [Candida] boidinii [Gillyon 1987]
- CBS 4732; Ogataea angusta, Ogataea angusta CBS 4732 [Haywood 1986]
- CBS 5777, ATCC 56897; [Candida] boidinii [Haywood 1986]
- CBS 5839; Zygoascus hellenicus, Zygoascus hellenicus CBS 5839 [Haywood 1986]
- CBS 6087; Trichosporon melibiosaceum, Trichosporon melibiosaceum CBS 6087 [Haywood 1986]
- CBS 6853; [Candida] methanosorbosa, [Candida] methanosorbosa CBS 6853 [Haywood 1986]
- CBS 94; Candida tropicalis, Candida tropicalis CBS 94 [Haywood 1986]

Substrates and products:
- 4-acetamidobutanoate + H2O -> acetate + 4-aminobutanoate; [Candida] boidinii, Ogataea angusta, Candida tropicalis, Zygoascus hellenicus, [Candida] methanosorbosa, Trichosporon melibiosaceum, Ogataea angusta CBS 4732, Candida tropicalis CBS 94, [Candida] methanosorbosa CBS 6853, Trichosporon melibiosaceum CBS 6087, Zygoascus hellenicus CBS 5839 [Gillyon 1987, Haywood 1986]
- 5-acetamidopentanoate + H2O -> acetate + 5-aminopentanoate; [Candida] boidinii [Haywood 1986]
- 6-acetamidohexanoate + H2O -> acetate + 6-aminohexanoate (weak); [Candida] boidinii [Haywood 1986]
- N-acetyl-beta-alanine + H2O -> acetate + beta-alanine; [Candida] boidinii [Gillyon 1987, Haywood 1986]
- N-acetyl-DL-Ala + H2O -> acetate + DL-Ala (weak); [Candida] boidinii [Haywood 1986]

Inhibitors (-):
- hydroxylammonium (1 mM); [Candida] boidinii [Haywood 1986]
- NEM (1 mM); [Candida] boidinii [Haywood 1986]
- Sodium mersalyl (1 mM); [Candida] boidinii [Haywood 1986]

KM:
- 0.29 mM for 4-acetamidobutyrate; [Candida] boidinii [Haywood 1986]

Localisation:
- cytosol; [Candida] boidinii [Gillyon 1987]

Subunits:
- x * 78500, SDS-PAGE; [Candida] boidinii [Haywood 1986]

Molecular weight:
- 122000 Da (sucrose density gradient centrifugation); [Candida] boidinii [Haywood 1986]
- 143000 Da (gel filtration); [Candida] boidinii [Haywood 1986]
- 78500 Da (x * 78500, SDS-PAGE); [Candida] boidinii [Haywood 1986]

pH optimum:
- 8; [Candida] boidinii [Haywood 1986]

pH range:
- 5.5-11.5; [Candida] boidinii [Haywood 1986]

Purification:
- partial; [Candida] boidinii [Haywood 1986]

References:
[Gillyon 1987] Gillyon, C.; Haywood, G.W.; Large, P.J.; Nellen, B.; Robertson, A. Putrescine breakdown in the yeast candida boidinii: subcellular location of some of the enzymes involved and properties of two acetamidoaldehyde dehydrogenases (1987), J. Gen. Microbiol., 133, 2477-2485.
[Haywood 1986] Haywood, G.W.; Large, P.J. 4-Acetamidobutyrate deacetylase in the yeast Candida boidinii grown on putrescine or spermidine as sole nitrogen source and its probable role in polyamine catabolism (1986), J. Gen. Microbiol., 132, 7-14.